Eme1 (MGI:MGI:3576783)
Organism: Mus musculus
Type: Gene Ontology causal activity model

Annotated activities:
- Eme1 acts causally upstream of or within response to intra-S DNA damage checkpoint signaling [sequence orthology: GO_REF:0000008]
- Eme1 has protein binding; input Uhrf1 [physical interaction: PMID 18692478]
Other statements:
- Eme1 (located in chromatin) [direct assay: PMID 18692478]
- Eme1 (located in heterochromatin) [direct assay: PMID 18692478]